Membrane Metabolism in Mycobacterium tuberculosis H37Rv
Subsystem of OptFlux repository model iNJ661m, a genome-scale metabolic model of Mycobacterium tuberculosis H37Rv. It holds 103 reactions and 47 genes.

- D-Alanyl-D-alanine + H2O -> 2 D-Alanine in the cytoplasm. D alanine D alanine dipeptidase (EC 3.4.13.22), encoded by dacB1 [Rv3330].
- 5-phosphoarabinose-pyrophosphate <-> 5-Phospho-alpha-D-ribose-1-diphosphate in the cytoplasm. arabinose ribose isomerase, no gene assigned.
- CDP-1-2-dihexadecanoylglycerol + H2O -> CMP + 2 H + 1-2-dihexadecanoyl-sn-glycerol-3-phosphate in the cytoplasm. CDP Diacylglycerol pyrophostatase n C160 (EC 3.6.1.26), encoded by cdh [Rv2289].
- CDP-1-2-dihexadecanoylglycerol + myo-Inositol -> CMP + H + phosphatidyl-1D-myo-inositol in the cytoplasm. CDP diacylglycerol inositon 3 phosphatidyltransferase, encoded by pgsA1 [Rv2612c].
- chorismate -> 4-Hydroxybenzoate + Pyruvate in the cytoplasm. Chorismate pyruvate lyase (EC 4.1.3.40), encoded by Rv2949c.
- 4-Hydroxybenzoate + acyl-carrier-protein + ATP -> 4-hydroxybenzoyl-ACP + AMP + Diphosphate in the cytoplasm. acyl acyl carrier protein synthetase, no gene assigned.
- 4-hydroxybenzoyl-ACP + 24 H + 8 Malonyl-acyl-carrier-protein + 16 Nicotinamide-adenine-dinucleotide-phosphate-reduced -> 8 acyl-carrier-protein + 8 CO2 + 8 H2O + 16 Nicotinamide-adenine-dinucleotide-phosphate + phenol-palmitic-acid-ACP in the cytoplasm. fatty acyl ACP synthase phdca, no gene assigned.
- acyl-carrier-protein + arachidyl-coenzyme-A <-> eicosanoyl-ACP + Coenzyme-A in the cytoplasm. transacylase, no gene assigned.
- eicosanoyl-ACP + 14 H + 2 Malonyl-CoA + 2 S-Methylmalonyl-CoA + 10 Nicotinamide-adenine-dinucleotide-phosphate-reduced -> 2 CO2 + 4 Coenzyme-A + 5 H2O + 10 Nicotinamide-adenine-dinucleotide-phosphate + phthiocerol-precursor-bound-ACP in the cytoplasm. phthiocerol precursor synthesis, encoded by ppsA [Rv2931] and ppsB [Rv2932] and ppsC [Rv2933] and ppsD [Rv2934] and ppsE [Rv2935].
- Arachidic-acid + ATP + Coenzyme-A <-> AMP + arachidyl-coenzyme-A + Diphosphate in the cytoplasm. fatty acid CoA ligase, encoded by fadD23 [Rv3826] or fadD24 [Rv1529].
- ATP + Coenzyme-A + phenol-palmitic-acid <-> AMP + phenol-palmitic-coenzyme-A + Diphosphate in the cytoplasm. fatty acid CoA ligase, no gene assigned.
- ATP + Coenzyme-A + phthiocerol-precursor <-> AMP + Diphosphate + phthiocerol-precursor-bound-coenzyme-A in the cytoplasm. fatty acid CoA ligase phthiocerol precursor, encoded by fadD26 [Rv2930].
- acyl-carrier-protein + phthiocerol-precursor-bound-coenzyme-A <-> Coenzyme-A + phthiocerol-precursor-bound-ACP in the cytoplasm. phthiocerol precursor ACP transacylase, no gene assigned.
- H2O + phthiocerol-precursor-bound-ACP -> acyl-carrier-protein + H + phthiocerol-precursor in the cytoplasm. fatty acyl ACP hydrolase, encoded by tesA [Rv2928].
- H + phthiocerol-precursor -> CO2 + phthiodolone in the cytoplasm. phthiodolone synthesis, no gene assigned.
- S-Adenosyl-L-methionine + Nicotinamide-adenine-dinucleotide-phosphate-reduced + phthiodolone -> S-Adenosyl-L-homocysteine + Nicotinamide-adenine-dinucleotide-phosphate + phthiocerol-A in the cytoplasm. phthiocerol synthesis, no gene assigned.
- ATP + R-3-Hydroxybutanoate + 2 L-Lysine + 2 Nicotinamide-adenine-dinucleotide-phosphate + 3.5 O2 + Octanoyl-CoA-n-C80CoA + Salicylate + L-Serine -> ADP + carboxymycobactin-T-R8-carbon-final-carbon-is-carboxyl-group + CO2 + Coenzyme-A + 5 H2O + 2 H + 2 Nicotinamide-adenine-dinucleotide-phosphate-reduced + Phosphate in the cytoplasm. carboxymycobactin synthesis, encoded by mbtG [Rv2378c] and mbtF [Rv2379c] and mbtE [Rv2380c] and mbtD [Rv2381c] and mbtC [Rv2382c] and mbtB [Rv2383c] and mbtA [Rv2384].
- H + Nicotinamide-adenine-dinucleotide-phosphate-reduced + O2 + octa-methyl-tetracontatricosanoic-acid-C340-8-methyl-branched-carbons -> H2O + 10-hydroxy-octa-methyl-tetracontatricosanoic-acid-C340-8-methyl-branched-carbons-1-hydroxylated-carbon + Nicotinamide-adenine-dinucleotide-phosphate in the cytoplasm. Fatty acid hydroxylase, no gene assigned.
- 3 H + Hexadecanoate-n-C160 + S-Methylmalonyl-CoA + 2 Nicotinamide-adenine-dinucleotide-phosphate-reduced -> CO2 + Coenzyme-A + H2O + methyl-octadecanoate + 2 Nicotinamide-adenine-dinucleotide-phosphate in the cytoplasm. fatty acid synthase  methyl octadecanoic acid, encoded by pks17 [Rv1663] and pks8 [Rv1662].
- 3 H + methyl-octadecanoate + S-Methylmalonyl-CoA + 2 Nicotinamide-adenine-dinucleotide-phosphate-reduced -> CO2 + Coenzyme-A + di-methyl-arachic-acid + H2O + 2 Nicotinamide-adenine-dinucleotide-phosphate in the cytoplasm. fatty acid synthase  dimethyl arachic acid, encoded by pks17 [Rv1663] and pks8 [Rv1662].
- di-methyl-arachic-acid + 3 H + S-Methylmalonyl-CoA + 2 Nicotinamide-adenine-dinucleotide-phosphate-reduced -> CO2 + Coenzyme-A + H2O + 2 Nicotinamide-adenine-dinucleotide-phosphate + tri-methyl-behenic-acid in the cytoplasm. fatty acid synthase  tri methyl behenic acid, encoded by pks17 [Rv1663] and pks8 [Rv1662].
- 3 H + S-Methylmalonyl-CoA + 2 Nicotinamide-adenine-dinucleotide-phosphate-reduced + tri-methyl-behenic-acid -> CO2 + Coenzyme-A + H2O + 2 Nicotinamide-adenine-dinucleotide-phosphate + tri-methyl-lignoceric-acid in the cytoplasm. fatty acid synthase  tri methyl lignoceric acid, encoded by mas [Rv2940c].
- 3 H + S-Methylmalonyl-CoA + 2 Nicotinamide-adenine-dinucleotide-phosphate-reduced + tri-methyl-lignoceric-acid -> CO2 + Coenzyme-A + H2O + 2 Nicotinamide-adenine-dinucleotide-phosphate + penta-methyl-hexacosanoate in the cytoplasm. fatty acid synthase  penta methyl hexacosanoic acid, encoded by mas [Rv2940c].
- 3 H + S-Methylmalonyl-CoA + 2 Nicotinamide-adenine-dinucleotide-phosphate-reduced + penta-methyl-hexacosanoate -> CO2 + Coenzyme-A + H2O + hexa-methyl-octacosanoate + 2 Nicotinamide-adenine-dinucleotide-phosphate in the cytoplasm. fatty acid synthase  hexa methyl octacosanoic acid, encoded by mas [Rv2940c].
- 3 H + hexa-methyl-octacosanoate + S-Methylmalonyl-CoA + 2 Nicotinamide-adenine-dinucleotide-phosphate-reduced -> CO2 + Coenzyme-A + H2O + hepta-methyl-triacontanoic-acid-C300-plus-7-methyl-branches + 2 Nicotinamide-adenine-dinucleotide-phosphate in the cytoplasm. fatty acid synthase  hepta methyl triacontanoic acid, encoded by mas [Rv2940c].
- 3 H + hepta-methyl-triacontanoic-acid-C300-plus-7-methyl-branches + S-Methylmalonyl-CoA + 2 Nicotinamide-adenine-dinucleotide-phosphate-reduced -> CO2 + Coenzyme-A + H2O + 2 Nicotinamide-adenine-dinucleotide-phosphate + octa-methyl-dotriacontanoic-acid-C320-with-7-methyl-branches in the cytoplasm. fatty acid synthase  octa methyl dotriacontanoic acid, encoded by mas [Rv2940c].
- 4 H + Hexadecanoate-n-C160 + hepta-methyl-triacontanoic-acid-C300-plus-7-methyl-branches + 2 octa-methyl-tetracontatricosanoic-acid-C340-8-methyl-branched-carbons + Trehalose -> 4 H2O + tetra-acyl-trehalose in the cytoplasm. tetra acyl trehalose synthesis, no gene assigned.
- 4 H + Hexadecanoate-n-C160 + hepta-methyl-triacontanoic-acid-C300-plus-7-methyl-branches + 2 octa-methyl-tetracontatricosanoic-acid-C340-8-methyl-branched-carbons + trehalose-2-sulfate -> 4 H2O + sulfonated-tetra-acyl-trehalose in the cytoplasm. tetra acyl trehalose sulfate sulfolipid 1 synthesis, no gene assigned.
- 15 H + 4 Malonyl-CoA + S-Methylmalonyl-CoA + 10 Nicotinamide-adenine-dinucleotide-phosphate-reduced + octanoate-n-C80 -> 5 CO2 + 5 Coenzyme-A + 5 H2O + 10-methylstearic-acid + 10 Nicotinamide-adenine-dinucleotide-phosphate in the cytoplasm. fatty acid synthase  tuberculostearic acid, encoded by pks17 [Rv1663] and pks8 [Rv1662].
- 3 H + S-Methylmalonyl-CoA + 2 Nicotinamide-adenine-dinucleotide-phosphate-reduced + octadecanoate-n-C180 -> CO2 + Coenzyme-A + H2O + methyl-arachidic-acid + 2 Nicotinamide-adenine-dinucleotide-phosphate in the cytoplasm. fatty acid synthase  methyl arachidic acid, encoded by pks17 [Rv1663] and pks8 [Rv1662].
- 3 H + methyl-arachidic-acid + S-Methylmalonyl-CoA + 2 Nicotinamide-adenine-dinucleotide-phosphate-reduced -> CO2 + Coenzyme-A + di-methyl-behenic-acid + H2O + 2 Nicotinamide-adenine-dinucleotide-phosphate in the cytoplasm. fatty acid synthase  di methyl behenic acid, encoded by mas [Rv2940c].
- di-methyl-behenic-acid + 3 H + S-Methylmalonyl-CoA + 2 Nicotinamide-adenine-dinucleotide-phosphate-reduced -> CO2 + Coenzyme-A + H2O + 2 Nicotinamide-adenine-dinucleotide-phosphate + tri-methyl-lignoceric-acid in the cytoplasm. fatty acid synthase  tri methyl lignoceric acid, encoded by mas [Rv2940c].
- 3 H + S-Methylmalonyl-CoA + 2 Nicotinamide-adenine-dinucleotide-phosphate-reduced + tri-methyl-lignoceric-acid -> CO2 + Coenzyme-A + H2O + 2 Nicotinamide-adenine-dinucleotide-phosphate + tetra-methyl-hexacosanoate in the cytoplasm. fatty acid synthase  tetra methyl hexacosanoic acid, encoded by mas [Rv2940c].
- 3 H + S-Methylmalonyl-CoA + 2 Nicotinamide-adenine-dinucleotide-phosphate-reduced + tetra-methyl-hexacosanoate -> CO2 + Coenzyme-A + H2O + 2 Nicotinamide-adenine-dinucleotide-phosphate + penta-methyl-octacosanoate in the cytoplasm. fatty acid synthase  penta methyl octacosanoic acid, encoded by mas [Rv2940c].
- 3 H + S-Methylmalonyl-CoA + 2 Nicotinamide-adenine-dinucleotide-phosphate-reduced + penta-methyl-octacosanoate -> CO2 + Coenzyme-A + H2O + hexa-methyl-triacontanoic-acid-C300-plus-6-methyl-branches + 2 Nicotinamide-adenine-dinucleotide-phosphate in the cytoplasm. fatty acid synthase  hexa methyl triacontanoic acid, encoded by mas [Rv2940c].
- 3 H + hexa-methyl-triacontanoic-acid-C300-plus-6-methyl-branches + S-Methylmalonyl-CoA + 2 Nicotinamide-adenine-dinucleotide-phosphate-reduced -> CO2 + Coenzyme-A + H2O + hepta-methyl-dotriacontanoic-acid-7-methyl-branches + 2 Nicotinamide-adenine-dinucleotide-phosphate in the cytoplasm. fatty acid synthase  hepta methyl dotriacontanoic acid, encoded by mas [Rv2940c].
- 3 H + hepta-methyl-dotriacontanoic-acid-7-methyl-branches + S-Methylmalonyl-CoA + 2 Nicotinamide-adenine-dinucleotide-phosphate-reduced -> CO2 + Coenzyme-A + H2O + 2 Nicotinamide-adenine-dinucleotide-phosphate + octa-methyl-tetracontatricosanoic-acid-C340-8-methyl-branched-carbons in the cytoplasm. fatty acid synthase  octa methyl tetracontatricosanoic acid, encoded by mas [Rv2940c].
- 5 H + octadecanoate-n-C180 + 4 tri-methyl-lignoceric-acid + Trehalose -> 5 H2O + penta-acyl-trehalose in the cytoplasm. penta acyl trehalose synthesis, no gene assigned.
- 3 H + 2 octadecanoate-n-C180 + tri-methyl-lignoceric-acid + Trehalose -> 3 H2O + tri-acyl-trehalose in the cytoplasm. tri acyl trehalose sulfonation, no gene assigned.
- Arachidic-acid + 3 H + S-Methylmalonyl-CoA + 2 Nicotinamide-adenine-dinucleotide-phosphate-reduced -> CO2 + Coenzyme-A + H2O + methyl-behenic-acid + 2 Nicotinamide-adenine-dinucleotide-phosphate in the cytoplasm. fatty acid synthase  methyl behenic acid, encoded by mas [Rv2940c].
- 3 H + methyl-behenic-acid + S-Methylmalonyl-CoA + 2 Nicotinamide-adenine-dinucleotide-phosphate-reduced -> CO2 + Coenzyme-A + dimethyl-lignoceric-acid + H2O + 2 Nicotinamide-adenine-dinucleotide-phosphate in the cytoplasm. fatty acid synthase  di methyl lignoceric acid, encoded by mas [Rv2940c].
- dimethyl-lignoceric-acid + 3 H + S-Methylmalonyl-CoA + 2 Nicotinamide-adenine-dinucleotide-phosphate-reduced -> CO2 + Coenzyme-A + H2O + 2 Nicotinamide-adenine-dinucleotide-phosphate + tri-methyl-hexacosanoate in the cytoplasm. fatty acid synthase  tri methyl cerotic acid, encoded by mas [Rv2940c].
- 3 H + S-Methylmalonyl-CoA + 2 Nicotinamide-adenine-dinucleotide-phosphate-reduced + tri-methyl-hexacosanoate -> CO2 + Coenzyme-A + H2O + 2 Nicotinamide-adenine-dinucleotide-phosphate + tetra-methyl-octacosanoate in the cytoplasm. fatty acid synthase  tetra methyl octacosanoic acid, encoded by mas [Rv2940c].
- 2 H + phthiocerol-A + 2 tetra-methyl-octacosanoate -> 2 H2O + phthiocerol-dimycocerosate-A-Mtb in the cytoplasm. PDIM A synthesis Mycobacterium Tuberculosis, encoded by fadD28 [Rv2941].
- 2 H + phenolphtiocerol + 2 tetra-methyl-octacosanoate -> 2 H2O + phenol-phthiocerol-dimycocerosate-Mtb in the cytoplasm. PPDIM synthesis Mycobacterium Tuberculosis, encoded by fadD28 [Rv2941].
- dTDP-L-rhamnose + phenol-phthiocerol-dimycocerosate-Mtb -> dTDP + H + rhamnose-phenol-phthiocerol-dimycocerosate-Mtb in the cytoplasm. rhamnose phenol phthiocerol dimycocerosate synthesis, encoded by Rv2962c.
- dTDP-L-rhamnose + rhamnose-phenol-phthiocerol-dimycocerosate-Mtb -> dTDP + H + rhamnose-rhamnose-phenol-phthiocerol-dimycocerosate-Mtb in the cytoplasm. rhamnose rhamnose phenol phthiocerol dimycocerosate synthesis, encoded by Rv2958c.
- GDP-L-fucose + rhamnose-rhamnose-phenol-phthiocerol-dimycocerosate-Mtb -> fucose-rhamnose-rhamnose-phenol-phthiocerol-dimycocerosate-Mtb + GDP + H in the cytoplasm. fucose rhamnose rhamnose phenol phthiocerol dimycocerosate synthesis, encoded by Rv2957.
- 4 S-Adenosyl-L-methionine + fucose-rhamnose-rhamnose-phenol-phthiocerol-dimycocerosate-Mtb -> 4 S-Adenosyl-L-homocysteine + 4 H + phenolic-glycolipid-Mtb in the cytoplasm. methoxy fucose rhamnose rhamnose phenol phthiocerol dimycocerosate synthesis, no gene assigned.
- S-Adenosyl-L-methionine + Nicotinamide-adenine-dinucleotide-phosphate-reduced + phenolic-phthiodiolone -> S-Adenosyl-L-homocysteine + Nicotinamide-adenine-dinucleotide-phosphate + phenolphtiocerol in the cytoplasm. phenolphthiocerol synthesis, no gene assigned.
- 14 H + 2 Malonyl-CoA + 2 S-Methylmalonyl-CoA + 10 Nicotinamide-adenine-dinucleotide-phosphate-reduced + phenol-palmitic-acid-ACP -> 2 CO2 + 4 Coenzyme-A + 5 H2O + 10 Nicotinamide-adenine-dinucleotide-phosphate + phenolic-phthiocerol-precursor-bound-ACP in the cytoplasm. phenolic phthiocerol precursor synthesis, encoded by ppsA [Rv2931] and ppsB [Rv2932] and ppsC [Rv2933] and ppsD [Rv2934] and ppsE [Rv2935].
- H2O + phenolic-phthiocerol-precursor-bound-ACP -> acyl-carrier-protein + H + phenolic-phthiocerol-precursor in the cytoplasm. fatty acyl ACP hydrolase, encoded by tesA [Rv2928].
- H + phenolic-phthiocerol-precursor -> CO2 + phenolic-phthiodiolone in the cytoplasm. phenolphthiodolone synthesis, no gene assigned.
- H + Nicotinamide-adenine-dinucleotide-phosphate-reduced + O2 + UDP-N-acetylmuramate -> H2O + Nicotinamide-adenine-dinucleotide-phosphate + UDP-N-glycolylmuramate in the cytoplasm. UDP MurNAc Hydroxylase, encoded by Rv3818.
- 5-L-Glutamyl-L-alanine -> 5-Oxoproline + L-Alanine in the cytoplasm. gamma glutamylcyclotransferase, no gene assigned.
- 3 GDP-D-mannose + hexa-arabinofuranoside -> 3 GDP + 3 H + mannose-capped-hexa-arabinofuranoside in the cytoplasm. gdp mannosyl phosphate transferase, encoded by ppm1 [Rv2051c].
- 12 D-Arabinose + 8 mannose-capped-hexa-arabinofuranoside + 12 tetra-arabinofuranoside -> arabinan-complex-Mtb + 32 H2O in the cytoplasm. arabinan complex formation M tb, no gene assigned.
- arabinofuranose-galactofuranosyl-30-rhamanosyl-N-acetylglucosamyl-undecaprenyl-diphosphate-M-tb + arabinan-complex-Mtb -> arabinan-arabinofuranose-galactofuranosyl-30-rhamanosyl-N-acetylglucosamyl-undecaprenyl-diphosphate-M-tb + H2O in the cytoplasm. arabinofuranosyl extension M tb, encoded by embC [Rv3793] and embA [Rv3794] and embB [Rv3795].
- dTDP-L-rhamnose + Undecaprenyl-diphospho-N-acetyl-glucosamine -> dTDP + H + rhamanosyl-N-acetylglucosamyl-undecaprenyl-diphosphate in the cytoplasm. rhamnosyltransferase LPS O16 antigen biosynthesis, encoded by wbbL1 [Rv3265c].
- H2O + rhamanosyl-N-acetylglucosamyl-undecaprenyl-diphosphate + 30 UDP-D-galacto-1-4-furanose -> galactofuranosyl-30-rhamanosyl-N-acetylglucosamyl-undecaprenyl-diphosphate-M-tb + 30 H + 30 UDP in the cytoplasm. galactofuranose transferse M tb, encoded by glfT2 [Rv3808c].
- decaprenylphosphoryl-beta-D-arabinofuranose + galactofuranosyl-30-rhamanosyl-N-acetylglucosamyl-undecaprenyl-diphosphate-M-tb -> arabinofuranose-galactofuranosyl-30-rhamanosyl-N-acetylglucosamyl-undecaprenyl-diphosphate-M-tb + E-E-E-E-E-E-E-Z-Z-decaprenyl-phosphate in the cytoplasm. arabinofuranosyl transferase M tb, encoded by aftA [Rv3792].
- 5-phosphoarabinose-pyrophosphate + E-E-E-E-E-E-E-Z-Z-decaprenyl-phosphate -> decaprenylphosphoryl-beta-D-5-phosphoarabinofuranose + Diphosphate in the cytoplasm. phosphoribose transferase undecaprenyl phosphate, no gene assigned.
- decaprenylphosphoryl-beta-D-5-phosphoarabinofuranose + H2O -> decaprenylphosphoryl-beta-D-arabinofuranose + Phosphate in the cytoplasm. decaprenylphosphoryl arabinose phosphate dephosphatase, no gene assigned.
- E-E-E-E-E-E-E-Z-Z-decaprenyl-phosphate + GDP-D-mannose -> E-E-E-E-E-E-E-Z-Z-decaprenyl-mannose-phosphate + GDP in the cytoplasm. gdp mannosyl phosphate transferase, encoded by ppm1 [Rv2051c].
- acyl-phosphatidylinositol-mannoside-di-mannose-tuberculosis + E-E-E-E-E-E-E-Z-Z-decaprenyl-mannose-phosphate -> acyl-phosphatidylinositol-mannoside-tri-mannose-tuberculosis + E-E-E-E-E-E-E-Z-Z-decaprenyl-phosphate + H in the cytoplasm. Glycolipid 16 alpha D mannosyltransferase, no gene assigned.
- acyl-phosphatidylinositol-mannoside-tri-mannose-tuberculosis + E-E-E-E-E-E-E-Z-Z-decaprenyl-mannose-phosphate -> acyl-phosphatidylinositol-mannoside-tetra-mannose-tuberculosis + E-E-E-E-E-E-E-Z-Z-decaprenyl-phosphate + H in the cytoplasm. Glycolipid 16 alpha D mannosyltransferase, no gene assigned.
- H2O + Phosphatidylglycerophosphate-dihexadecanoyl-n-C160 -> Phosphatidylglycerol-dihexadecanoyl-n-C160 + Phosphate in the cytoplasm. phosphatidylglycerol phosphate phosphatase n C160 (EC 3.1.3.27), no gene assigned.
- chorismate -> Pyruvate + Salicylate in the cytoplasm. salicylate synthase, encoded by mbtI [Rv2386c].
- ATP + R-3-Hydroxybutanoate + H + 2 L-Lysine + 2 O2 + Octadecenoyl-CoA-n-C181CoA + Salicylate + L-Threonine -> ADP + CO2 + Coenzyme-A + 5 H2O + mycobactin-S + Phosphate in the cytoplasm. mycobactin synthesis, encoded by mbtG [Rv2378c] and mbtF [Rv2379c] and mbtE [Rv2380c] and mbtD [Rv2381c] and mbtC [Rv2382c] and mbtB [Rv2383c] and mbtA [Rv2384].
- ATP + R-3-Hydroxybutanoate + H + 2 L-Lysine + 2 O2 + Octadecenoyl-CoA-n-C181CoA + Salicylate + L-Serine -> ADP + CO2 + Coenzyme-A + 5 H2O + mycobactin-T + Phosphate in the cytoplasm. mycobactin synthesis, encoded by mbtG [Rv2378c] and mbtF [Rv2379c] and mbtE [Rv2380c] and mbtD [Rv2381c] and mbtC [Rv2382c] and mbtB [Rv2383c] and mbtA [Rv2384].
- D-Glucose-6-phosphate + UDPglucose -> H + alpha-alpha-Trehalose-6-phosphate + UDP in the cytoplasm. alpha alpha trehalose phosphate synthase UDP forming (EC 2.4.1.15), encoded by otsA [Rv3490].
- H2O + alpha-alpha-Trehalose-6-phosphate -> Phosphate + Trehalose in the cytoplasm. trehalose phosphatase (EC 3.1.3.12), encoded by otsB1 [Rv2006] and otsB2 [Rv3372].
- 2 H + methoxy-mycolate-2-cyclopropanated-rings + mycolate-2-cyclopropanated-rings + Trehalose -> 2 H2O + trehalose-dimycolate-alpha-mycolate-methoxymycolate in the cytoplasm. trehalose dimycolate synthesis, no gene assigned.
- trehalose-dimycolate-alpha-mycolate-methoxymycolate + trehalose-dimycolate-alpha-mycolate-methoxymycolate + Trehalose -> 2 H2O + tetramycolyl-hexaarabinoside-tdm1-tdm2-tre-Mtb in the cytoplasm. trehalose dimycolate synthesis, no gene assigned.
- trehalose-dimycolate-alpha-mycolate-methoxymycolate + trehalose-dimycolate-alpha-mycolate-ketomycolate + Trehalose -> 2 H2O + tetramycolyl-hexaarabinoside-tdm1-tdm3-tre-Mtb in the cytoplasm. trehalose dimycolate synthesis, no gene assigned.
- trehalose-dimycolate-alpha-mycolate-methoxymycolate + trehalose-dimycolate-alpha-mycolate-methoxymycolate + Trehalose -> 2 H2O + tetramycolyl-hexaarabinoside-tdm1-tdm4-tre-Mtb in the cytoplasm. trehalose dimycolate synthesis, no gene assigned.
- 2 H + methoxy-mycolate-1-cyclopropanated-ring + mycolate-2-cyclopropanated-rings + Trehalose -> 2 H2O + trehalose-dimycolate-alpha-mycolate-methoxymycolate in the cytoplasm. trehalose dimycolate synthesis, no gene assigned.
- trehalose-dimycolate-alpha-mycolate-methoxymycolate + trehalose-dimycolate-alpha-mycolate-ketomycolate + Trehalose -> 2 H2O + tetramycolyl-hexaarabinoside-tdm2-tdm3-tre-Mtb in the cytoplasm. trehalose dimycolate synthesis, no gene assigned.
- trehalose-dimycolate-alpha-mycolate-methoxymycolate + trehalose-dimycolate-alpha-mycolate-methoxymycolate + Trehalose -> 2 H2O + tetramycolyl-hexaarabinoside-tdm2-tdm4-tre-Mtb in the cytoplasm. trehalose dimycolate synthesis, no gene assigned.
- 2 H + keto-mycolate-1-cyclopropanated-rings + mycolate-2-cyclopropanated-rings + Trehalose -> 2 H2O + trehalose-dimycolate-alpha-mycolate-ketomycolate in the cytoplasm. trehalose dimycolate synthesis, no gene assigned.
- trehalose-dimycolate-alpha-mycolate-ketomycolate + trehalose-dimycolate-alpha-mycolate-methoxymycolate + Trehalose -> 2 H2O + tetramycolyl-hexaarabinoside-tdm3-tdm4-tre-Mtb in the cytoplasm. trehalose dimycolate synthesis, no gene assigned.
- 2 H + keto-mycolate-2-cyclopropanated-rings + mycolate-2-cyclopropanated-rings + Trehalose -> 2 H2O + trehalose-dimycolate-alpha-mycolate-methoxymycolate in the cytoplasm. trehalose dimycolate synthesis, no gene assigned.
- 3-Phosphoadenylyl-sulfate + Trehalose -> H + Adenosine-3-5-bisphosphate + trehalose-2-sulfate in the cytoplasm. trehalose sulfotransferase (EC 2.8.2.37), encoded by Rv1373 or Rv0295c.
- cdp-diacylglycerol-C160-C190 + H2O -> CMP + 2 H + 1-2-sn-glycerol-3-phosphate in the cytoplasm. CDP Diacylglycerol pyrophostatase C160 C190, encoded by cdh [Rv2289].
- CTP + H + 1-2-sn-glycerol-3-phosphate -> cdp-diacylglycerol-C160-C190 + Diphosphate in the cytoplasm. CDP diacylglycerol synthetase C160 C190, encoded by cdsA [Rv2881c].
- cdp-diacylglycerol-C160-C190 + myo-Inositol -> CMP + H + phosphatidyl-1D-myo-inositol-C160-C190 in the cytoplasm. CDP diacylglycerol inositon 3 phosphatidyltransferase, encoded by pgsA1 [Rv2612c].
- GDP-D-mannose + phosphatidyl-1D-myo-inositol-C160-C190 -> phosphatidylinositol-mannoside-tuberculosis + GDP + H in the cytoplasm. Glycolipid 1 6 alpha D mannosyltransferase, encoded by pimA [Rv2610c].
- phosphatidylinositol-mannoside-tuberculosis + GDP-D-mannose -> phosphatidylinositol-mannoside-di-mannose-tuberculosis + GDP + H in the cytoplasm. Glycolipid 16 alpha D mannosyltransferase, no gene assigned.
- phosphatidylinositol-mannoside-di-mannose-tuberculosis + GDP-D-mannose -> phosphatidylinositol-mannoside-tri-mannose-tuberculosis + GDP + H in the cytoplasm. Glycolipid 16 alpha D mannosyltransferase, no gene assigned.
- phosphatidylinositol-mannoside-tri-mannose-tuberculosis + GDP-D-mannose -> phosphatidylinositol-mannoside-tetra-mannose-tuberculosis + GDP + H in the cytoplasm. Glycolipid 16 alpha D mannosyltransferase, no gene assigned.
- phosphatidylinositol-mannoside-tetra-mannose-tuberculosis + GDP-D-mannose -> phosphatidylinositol-mannoside-penta-mannose-tuberculosis + GDP + H in the cytoplasm. Glycolipid 16 alpha D mannosyltransferase, no gene assigned.
- phosphatidylinositol-mannoside-penta-mannose-tuberculosis + GDP-D-mannose -> phosphatidylinositol-mannoside-hexa-mannose-tuberculosis + GDP + H in the cytoplasm. Glycolipid 16 alpha D mannosyltransferase, no gene assigned.
- phosphatidylinositol-mannoside-di-mannose-tuberculosis + Palmitoyl-CoA-n-C160CoA -> acyl-phosphatidylinositol-mannoside-di-mannose-tuberculosis + Coenzyme-A in the cytoplasm. mannosyl acyl transferase, encoded by Rv2611c.
- acyl-phosphatidylinositol-mannoside-di-mannose-tuberculosis + Palmitoyl-CoA-n-C160CoA -> di-acyl-phosphatidylinositol-mannoside-di-mannose-tuberculosis + Coenzyme-A in the cytoplasm. mannosyl acyl transferase, no gene assigned.
- phosphatidylinositol-mannoside-tuberculosis + Palmitoyl-CoA-n-C160CoA -> acyl-phosphatidylinositol-mannoside-tuberculosis + Coenzyme-A in the cytoplasm. mannosyl acyl transferase, encoded by Rv2611c.
- acyl-phosphatidylinositol-mannoside-tuberculosis + GDP-D-mannose -> acyl-phosphatidylinositol-mannoside-di-mannose-tuberculosis + GDP + H in the cytoplasm. Glycolipid 16 alpha D mannosyltransferase, encoded by mgtA [Rv0557].
- cdp-diacylglycerol-C160-C190 + Glycerol-3-phosphate -> CMP + H + Phosphatidylglycerophosphate-hexadecanoyl-tuberculostearoyl-C160-C190 in the cytoplasm. Phosphatidylglycerol synthase C160 C190, encoded by pgsA3 [Rv2746c] or pgsA2 [Rv1822].
- H2O + Phosphatidylglycerophosphate-hexadecanoyl-tuberculostearoyl-C160-C190 -> Phosphatidylglycerol-hexadecanoyl-methylstearoyl + Phosphate in the cytoplasm. phosphatidylglycerol phosphate phosphatase C160 C190, no gene assigned.
- 2 Phosphatidylglycerol-hexadecanoyl-methylstearoyl <-> cardiolipin-dihexadecanoyl-dimethylstearoyl + Glycerol in the cytoplasm. cardiolipin synthase C160 C190 tuberculosis, no gene assigned.
- cdp-diacylglycerol-C190-C190 + H2O -> CMP + 2 H + 1-2-sn-glycerol-3-phosphate in the cytoplasm. CDP Diacylglycerol pyrophostatase C190, encoded by cdh [Rv2289].
- CTP + H + 1-2-sn-glycerol-3-phosphate -> cdp-diacylglycerol-C190-C190 + Diphosphate in the cytoplasm. CDP diacylglycerol synthetase C190 C190, encoded by cdsA [Rv2881c].
- cdp-diacylglycerol-C190-C190 + Glycerol-3-phosphate -> CMP + H + Phosphatidylglycerophosphate-dituberculostearoyl-C190 in the cytoplasm. Phosphatidylglycerol synthase C190, encoded by pgsA3 [Rv2746c] or pgsA2 [Rv1822].
- H2O + Phosphatidylglycerophosphate-dituberculostearoyl-C190 -> Phosphatidylglycerol-dimethylstearoyl-C190 + Phosphate in the cytoplasm. phosphatidylglycerol phosphate phosphatase C190, no gene assigned.